# Alpha-1d adrenergic receptor

Organism: Homo sapiens
Source: CORUM
Cell line: HEK 293 cells
Purification: coimmunoprecipitation
Reference: PMID 14645668

Subunits (1):
- ADRA1D (adrenoceptor alpha 1D): Alpha-1D adrenergic receptor

Synonyms: ADRA1D homodimer
Functions: G protein-coupled receptor signaling pathway; adrenergic receptor signaling pathway
Drugs: Prazosin is a selective alpha1 adrenergic receptor antagonist (PMID: 12791181). The four most frequently prescribed alpha1-adrenergic receptor blockers (A1Bs) (alfuzosin, terazosin, doxazosin and tamsulosin) are all effective in relieving the symptoms of benign prostatic hyperplasia (BPH) (PMID: 18822025). Droxidopa is an oral prodrug converted by decarboxylation to norepinephrine in both the central and the peripheral nervous systems (PMID: 24729712). Phenylephrine is a pure alpha adrenergic receptor agonist (PMID: 30687737). Phentolamine is an FDA approved non-selective alpha-adrenergic blocker, clinically prescribed for oral anesthesia reversal, hypertension, and erectile dysfunction (PMID: 35228612). Epinephrine and norepinephrine are non-selective adrenic receptor agonists, their actions result from the activation of nine different adrenoreceptors (PMID: 30740663).
